O-GlycNacylation Remission Retards the Progression of Non-Alcoholic Fatty Liver Disease
O-GlycNacylation Remission Retards the Progression of Non-Alcoholic Fatty Liver Disease. Yicheng Zhou, et al. Cells. 2022 Nov;11(22):3637. PMC9688300, F3

O-GlcNAcylation and NAFL-NASH-liver fibrosis-hepatoma tetralogy. The O-GlcNAcylation of the LXR, the ChREBP, and SREBP-1 promoted NAFL formation. O-GlcNAcylated NF-κB subunit p65 played a role in the progression of NASH by facilitating inflammatory damage, and the O-GlcNAcylated NF-κB subunit c-Rel exerted an anti-inflammatory effect. During liver fibrosis, O-GlcNAcylation of collagens accelerated fibrosis, while O-GlcNAcylation of the SRF represented anti-fibrotic effects. Finally, O-GlcNAcylated RIPK3 contributed to HCC. NAFL, non-alcoholic fatty liver; NASH, non-alcoholic steatohepatitis; LXR, Liver X receptor; carbohydrate-responsive element-binding protein; ChREBP, carbohydrate-responsive element-binding protein; SREBP-1, sterol regulatory element-binding protein 1; NF-κB, Nuclear factor-κB; SRF, serum response factor; HCC, hepatocellular carcinoma; OGT, O-GlcNAc transferase; GFAT, glutamine fructose-6-phosphate amidotransferase; ER stress, endoplasmic reticulum stress; HBP, hexosamine biosynthetic pathway; IRE1α, inositol requiring enzyme 1α; XBP1, X-box-binding protein 1; PDGFRβ, platelet-derived growth factor receptorβ; TFF2, trefoil factor 2; JNK, Jun N-terminal kinases.

Automatic matches of the figure's words to Homo sapiens gene names (unchecked): OGT, XBP1, SRF, PDGFRB, RIPK3, TFF2, NDUFA13
Automatic matches of the figure's words to Mus musculus gene names (unchecked): Ogt, Xbp1, Srf, Pdgfrb, Ripk3, Tff2
